Protein: P2RY2 (purinergic receptor P2Y2)
Species: Homo sapiens
Database: PhosphoSitePlus regulatory sites
Protein type: GPCR, family 1; Membrane protein, integral; Membrane protein, multi-pass; Receptor, GPCR; Receptor, misc.
UniProt: P41231

Modified sites with a known effect (3):
- S243 phosphorylation: LPRAKRKsVRTIAVV | domain 7tm_1 | function: receptor desensitization, altered; intracellular localization | PMID 16311903
- T344 phosphorylation: GLRRSDRtDMQRIED | function: receptor desensitization, altered; intracellular localization | PMID 16311903
- S356 phosphorylation: IEDVLGSsEDSRRTE | function: receptor desensitization, altered; intracellular localization | PMID 16311903
